maltose phosphorylase (EC 2.4.1.8): catalytic mechanism

Maltose phosphorylase (MP) catalyses the conversion of maltose and inorganic phosphate into beta-D-glucose-1-phosphate and glucose without a cofactor. It belongs to family 65 of glycoside hydrolases and can be classed as an inverting phosphorylase for the inversion of the anomeric configuration. The reverse reaction of maltose phosphorylase is of particular interest to synthesise low cost disaccharides for large scale oligosaccharide production.
Reference protein: Q7SIE1
Reaction: maltose (CHEBI:17306) + hydrogenphosphate (CHEBI:43474) => D-glucopyranose (CHEBI:4167) + beta-D-glucose 1-phosphate(2-) (CHEBI:57684)

Mechanism proposal 1 (rating 3 of 3): By analogy to the catalytic domain of glucoamylase, Glu487 of MP acts as an acid to protonate the glycosidic bond oxygen and one of the phosphate oxygen performs a nucleophilic attack at the C1 anomeric carbon of the substrate to yield glucose-1-phosphate and glucose. As this reaction is reversible, reprotonation of Glu487 can occur in the reverse phospholysis mechanism.
Step 1. Nucleophilic attack by the incoming phosphate group. Glu487 protonates the glycosidic oxygen to enhance it's leaving group ability.
Chemical components: overall reactant used, proton transfer, overall product formed, bimolecular nucleophilic substitution
References: Crystal structure of maltose phosphorylase from Lactobacillus brevis: unexpected evolutionary relationship with glucoamylases. (PMID:11587643); Efficient one-pot enzymatic synthesis of alpha-(1-->4)-glucosidic disaccharides through a coupled reaction catalysed by Lactobacillus acidophilus NCFM maltose phosphorylase. (PMID:20392438); Glycoside hydrolases: Catalytic base/nucleophile diversity (PMID:20552664); Carbohydrate synthesis by disaccharide phosphorylases: reactions, catalytic mechanisms and application in the glycosciences. (PMID:21154671)

Catalytic residues:
- Glu487 (Glu487 in PDB 1h54 chain A, CATH 1.50.10.10): proton donor
